Reaction: H+ + NADPH + O2 + Naphthalene <-> H2O + NADP+ + (1R,2S)-Naphthalene 1,2-oxide (SABIO-RK)
Pathways: Metabolism of xenobiotics by cytochrome P450
KEGG Reaction: R07000